Fendiline
Mus musculus, Comparative Toxicogenomics Database, MeSH D005275

Fendiline results in decreased activity of protein:
- Smpd1 (PMID 23770692)

Interactions in context:
- SMPD1 protein results in increased susceptibility to Fendiline (PMID 23770692)

Effects on cell and tissue processes:
- Fendiline inhibits the reaction [[9-cis-retinal results in increased cellular response to high light intensity] which results in increased cell death], in Photoreceptor Cells, Cell Line (PMID 24519941)
- Fendiline inhibits the reaction [Corticosterone results in decreased cell death], in Hippocampus (PMID 23770692)
- Fendiline results in decreased cell death, in Hippocampus (PMID 23770692)
- Fendiline inhibits the reaction [Corticosterone results in decreased neurogenesis], in Hippocampus (PMID 23770692)
- Fendiline results in increased neurogenesis, in Hippocampus (PMID 23770692)
